PNKP+TDP1
Organism: Homo sapiens
Identifier: complex of Q96T60_Q9NUW8

Regulation collected from pathway and interaction resources:
Signalling regulators without a cited paper, each activates PNKP+TDP1: NEIL1, NEIL2, NEIL3 [KEGG-MEDICUS]

Intercellular roles and location: intracellular